Reaction: NAD+ + H2O + 2-Methylpropanal <-> NADH + H+ + Isobutanoate (SABIO-RK)

Saccharomyces cerevisiae: aldehyde dehydrogenase [NAD(P)+] (EC 1.2.1.5).
  H2O + NAD+ + 2-Methylpropanal => NADH + H+ + Isobutanoate; pH 8, 25 °C; concentration(K+) 0.2 M, Km(2-Methylpropanal) 2e-06 M, concentration(NAD+) 0.001 M